Curated chemical-gene interactions, Comparative Toxicogenomics Database
Organism: Anas platyrhynchos

The compound results in increased phosphorylation of protein:
- FRMD4B (PMID 2147426)

Interactions in context:
- N-(2-aminoethyl)-5-isoquinolinesulfonamide inhibits the reaction [the compound results in increased phosphorylation of FRMD4B protein] (PMID 2147426)
- staurosporine aglycone inhibits the reaction [the compound results in increased phosphorylation of FRMD4B protein] (PMID 2147426)

Effects on cell and tissue processes:
- the compound results in increased cellular response to xenobiotic stimulus, in Erythrocytes (PMID 2147426)
- [the compound results in increased cellular response to xenobiotic stimulus] which results in increased activity of Bumetanide, in Erythrocytes (PMID 2147426)
- Bumetanide inhibits the reaction [the compound results in increased positive regulation of ion transmembrane transporter activity], in Erythrocytes (PMID 2147426)
- Bumetanide inhibits the reaction [[the compound results in increased positive regulation of ion transmembrane transporter activity] which results in increased uptake of Rubidium], in Erythrocytes (PMID 2147426)
- N-(2-aminoethyl)-5-isoquinolinesulfonamide inhibits the reaction [the compound results in increased positive regulation of ion transmembrane transporter activity], in Erythrocytes (PMID 2147426)
- N-(2-aminoethyl)-5-isoquinolinesulfonamide inhibits the reaction [[the compound results in increased positive regulation of ion transmembrane transporter activity] which results in increased uptake of Rubidium], in Erythrocytes (PMID 2147426)
- the compound inhibits the reaction [Propranolol inhibits the reaction [Norepinephrine results in increased positive regulation of ion transmembrane transporter activity]], in Erythrocytes (PMID 2147426)
- the compound inhibits the reaction [Propranolol inhibits the reaction [[Norepinephrine results in increased positive regulation of ion transmembrane transporter activity] which results in increased uptake of Rubidium]], in Erythrocytes (PMID 2147426)
- the compound promotes the reaction [Norepinephrine results in increased positive regulation of ion transmembrane transporter activity], in Erythrocytes (PMID 2147426)
- the compound promotes the reaction [[Norepinephrine results in increased positive regulation of ion transmembrane transporter activity] which results in increased uptake of Rubidium], in Erythrocytes (PMID 2147426)
- the compound results in increased positive regulation of ion transmembrane transporter activity, in Erythrocytes (PMID 2147426)
- [the compound results in increased positive regulation of ion transmembrane transporter activity] which results in increased uptake of Rubidium, in Erythrocytes (PMID 2147426)
- staurosporine aglycone inhibits the reaction [the compound results in increased positive regulation of ion transmembrane transporter activity], in Erythrocytes (PMID 2147426)
- staurosporine aglycone inhibits the reaction [[the compound results in increased positive regulation of ion transmembrane transporter activity] which results in increased uptake of Rubidium], in Erythrocytes (PMID 2147426)

Compound: Okadaic Acid (MeSH D019319)
